Mn3O4 nanozyme-based anti-inflammatory therapy modulates microglial phenotype by downregulating TLR4/NOX2 expression and further alleviates Alzheimer's disease pathology
Mn3O4 nanozyme-based anti-inflammatory therapy modulates microglial phenotype by downregulating TLR4/NOX2 expression and further alleviates Alzheimer's disease pathology. Jun Xie, et al. Theranostics. 2025;15(15). PMC12315813, S1

Illustration of the mechanism of Mn3O4 nanozymes regulating microglial phenotypes and further ameliorating AD pathology in 5×FAD mice: (1) The role of microglial polarization and TLR4/NOX2 in promoting neuroinflammation; (2) After 4 weeks of Mn3O4 nanozyme treatment, ROS generation was inhibited through the TLR4/NOX2 pathway, thereby regulating microglial phenotype; (3) Microglia exhibited immune tolerance, which attenuated the regulation of Mn3O4 nanozymes on the microglia phenotype of 5×FAD mice; (4) Mn3O4 nanozymes alleviated fAβ pathology and improved cognitive impairment of 5xFAD mice after 8 weeks of treatment
